Regulated operon: ptb-bcd-buk-lpdV-bkdAABB
Species: Bacillus subtilis 168
Database: DBTBS 4.1

Genes; Synonyms; Direction; Genome position; function, COG ID and conserved groups, where given
ptb; bkd; -; 2503765..2504664; COG0280C; x0587-CLO
bcd; yqiT; -; 2502659..2503753; COG0334E
buk; bkd; -; 2501549..2502640; COG3426C; x0742-CLO
lpdV; bkd; -; 2500104..2501528; COG1249C
bkdAA; bkd; -; 2499090..2500082; COG1071C; x0194-BAC
bkdAB; bkd; -; 2498093..2499076; COG0022C; bkdAB-BAC
bkdB; bkd; -; 2496796..2498070; COG0508C; bkdB-BAC
Operon evidence: Northern blotting (7.9 kb transcript)
Reference: Nickel M, et al. (2004), Wang GF, et al. (1993), Yoshida K, et al. (2003)
Comments: Northern blotting results in BSORF show various transcripts in this region. Northern blotting experiments by Yoshida et al. show a 8.7 kb bkdR-ptb-bcd-buk-lpdV-bkdAA-bkdAB transcript. Nickel also found a 10.2 kb bkdR-ptb-bcd-buk-lpdV-bkdAA-bkdAB-bkdB transcript due to readthrough at the terminator downstream of bkdR.
Binding factor
Regulation; Location; Absolute position; Binding seq.(cis-element); Experimental evidence
BkdR; Positive; -128:-95; 2504787..2504820; AATATGGCCTTGCAAATGAAGGCATGCAATAATT
Debarbouille M, et al. (1999): DB
BkdR; Positive; -114:-81; 2504773..2504806; AATGAAGGCATGCAATAATTTGCAGAATAAACGC
Debarbouille M, et al. (1999): DB
BkdR; Positive; -93:-60; 2504752..2504785; GCAGAATAAACGCAAACATCTGCACGAATGTTTC
Debarbouille M, et al. (1999): DB
CodY; Negative; ND; ND; ND
Debarbouille M, et al. (1999): RG
SigL; Promoter; -34:+8; 2504685..2504726; TAAGAGCTGGCATGGAACTTGCATAATAAAAGGCGGAGTCGA
Debarbouille M, et al. (1999): PE
TnrA; Negative; ND; ND; ND
Debarbouille M, et al. (1999): RG
Terminator sequence; Absolute position; Position from stop codon; Free energy [kcal/mol]
Downstream of
CAAAAAGAGCATTTTTTGAAGTTTTGTTTCAAAAAATGCTCTTTTTCTATGCTTTATT >>>>>>>>>>>>>>>>>>>> <<<<<<<<<<<<<<<<<<<<
bkdB
